IL4I1 (Homo sapiens): relations recorded in Comparative Toxicogenomics Database

IL4I1 is affected by N(alpha)-methyl-L-tryptophan [PMID 31054353]; S-(1,2-dichlorovinyl)-L-cysteine [PMID 35811015]; aldehyde [PMID 25014914]; benzo[a]pyrene [PMID 22316170, 27901495]; benzo[e]pyrene [PMID 30157460]; bisphenol A [PMID 27685785]; butanal [PMID 26079696]; copper(II) sulfate [PMID 19549813]; crocidolite asbestos [PMID 17331233]; gadodiamide [PMID 20959327]; lipopolysaccharide [PMID 35811015]; methapyrilene [PMID 30157460]; nickel atom [PMID 25583101]; ozone [PMID 35430440]; pentanal [PMID 26079696]; propanal [PMID 26079696]; sodium arsenite [PMID 20816728]; valproic acid [PMID 29154799]; zoledronic acid [PMID 24714768].